Pathway figure: Vitamin K cycle
Paper: Functional study of the vitamin K cycle in mammalian cells. Jian-Ke Tie, et al. Blood. 2011 Mar 10;117(10):2967-2974. PMC3062303, Figure 1

Caption: Vitamin K cycle. During vitamin K–dependent carboxylation of glutamic acid to γ-carboxyglutamic acid, the reduced form of vitamin K (KH2) is oxidized to KO by GGCX. KO is reduced to vitamin K by VKOR using the enzyme's 2 active-site cysteine residues. This reaction is sensitive to warfarin inhibition. The reduction of vitamin K to KH2 is carried out in 2 pathways. One pathway is sensitive to warfarin inhibition and also involves 2 free cysteine residues in the enzyme active site (VKOR). The second pathway is resistant to warfarin and uses NAD(P)H as a cofactor.
